Reaction: diphosphate + firefly oxyluciferin + CO2 + hnu + AMP = firefly D-luciferin + ATP + O2
Not balanced or not checked.
Compounds:
- diphosphate (MNXM11; chebi:33019), HO7P2, charge -3, SMILES [H]OP(=O)([O-])OP(=O)([O-])[O-]
- firefly oxyluciferin (MNXM1371677; chebi:16792), C10H6N2O2S2, charge 0, SMILES O=C1CSC(C2=NC3=C(C=C(O)C=C3)S2)=N1
- CO2 (MNXM13; chebi:16526), CO2, charge 0, SMILES O=C=O
- hnu (MNXM517; chebi:30212)
- AMP (MNXM728294; chebi:456215), C10H12N5O7P, charge -2, SMILES NC1=NC=NC2=C1N=CN2[C@@H]1O[C@H](COP(=O)([O-])[O-])[C@@H](O)[C@H]1O
- firefly D-luciferin (MNXM3700; chebi:58038), C11H7N2O3S2, charge -1, SMILES O=C([O-])[C@H]1CSC(C2=NC3=CC=C(O)C=C3S2)=N1
- ATP (MNXM3; chebi:30616), C10H12N5O13P3, charge -4, SMILES NC1=NC=NC2=C1N=CN2[C@@H]1O[C@H](COP(=O)([O-])OP(=O)([O-])OP(=O)([O-])[O-])[C@@H](O)[C@H]1O
- O2 (MNXM735438; chebi:15379), O2, charge 0, SMILES O=O

The same reaction in each source database:
- Rhea: firefly D-luciferin + ATP + O2 = firefly oxyluciferin + hnu + AMP + CO2 + diphosphate

Names: firefly luciferase
EC numbers: 1.13.12.7 (firefly luciferase)
Source identifiers: Rhea 10732
MetaNetX MNXR165426
